Organism: Mus musculus
Source: TRRUST v2
Content: regulatory links found by sentence-based text mining and checked by hand

Repressed targets (1):
- Oprd1 (opioid receptor, delta 1): PMID 12890683

Transcription factor: Mbd2 (methyl-CpG binding domain protein 2)
